2-O-Methyl-RNAs (cpd21890) in ModelSEED biochemistry

Synonyms: a 2-O-methylated RNA

MetaCyc 2-O-Methyl-RNAs

Consumed in:
- H2O + 2-O-Methyl-RNAs <=> Nucleoside-Monophosphates (rxn17830, EC 3.1.26.2)
- H2O + 2-O-Methyl-RNAs <=> a 2-O-methylated ribonucleoside 5'-monophosphate (rxn60438)